Sch 47554 biosynthetic gene cluster (DoBISCUIT) (part 1 of 3)

Organism: Streptomyces sp. SCC 2136; strain SCC-2136

Genes, in cluster order
- schA1 (Sch475_00010, AJ628018 498-1481, +): putative transporter. 4.3 transport
- schA2 (Sch475_00020, AJ628018 1515-2402, +): putative transporter. 4.3 transport
  PMID 17085966: Angucyclines Sch 47554 and Sch 47555 from Streptomyces sp. SCC-2136: cloning, sequencing, and characterization. (Mol Cells. , 2006) Curator's comment: angucyclines Sch 47554 and Sch 47555の生合成に関連したentire gene clusterの クローニング、シークエンス、配列解析からの特徴づけ。 SchA2(295aa): Putative oligogalacturonate transport system permease protein 細菌のpermeases familyに属する。 Related Reference ACC Q93KB9 PmId PMID 11555291: Identification of TogMNAB, an ABC transporter which mediates the uptake of pectic oligomers in Erwinia chrysanthemi 3937. (Mol Microbiol. , 2001) Curator's comment: Blast 160th, id38%, 9e-58 Erwinia chrysanthemi_togN Inner membrane protein 植物病原菌Erwinia chrysanthemiはペクチンをC源として利用でき、その最初のステップとしてpectic oligomersの取り込み系が働く。complex sugarsの取り込み系であるcarbohydrate uptake transporter-1 familyに属するABCトランスポーター(TogMNAB)がこれを行っているとしている。大腸菌で発現するとoligogalacturonidesの輸送活性があった。Erwinia chrysanthemiではTogBはoligogalacturonidesに対する走化性にも重要らしい。 Family/Domain FD IPR000515 Curator's comment: [IPR000515] Binding-protein-dependent transport systems inner membrane component (Family) function; transporter activity
- Sch475_00025 (AJ628018 2408-4249, +): hypothetical protein. 5.4 hypothetical protein
- schA3 (Sch475_00030, AJ628018 5939-4587, -): putative major facilitator superfamily transporter. 4.3 transport
  PMID 17085966: Angucyclines Sch 47554 and Sch 47555 from Streptomyces sp. SCC-2136: cloning, sequencing, and characterization. (Mol Cells. , 2006) Curator's comment: angucyclines Sch 47554 and Sch 47555の生合成に関連したentire gene clusterの クローニング、シークエンス、配列解析からの特徴づけ。 SchA3(359aa): Putative 3-(2-hydroxyphenyl) propionic acid transporter Related Reference ACC Q45082 PmId PMID 8828207: ( , ) Curator's comment: Blast 208th, id36%, 2e-64 Burkholderia cepacia_mopB MopB 4-Methylphthalateの異化に関わるmopB。4-methylphthalate and phthalateの取り込みを確認し、基質特異性あり。 ACC P76350 PmId PMID 9524262: Cloning and analysis of the shiA gene, which encodes the shikimate transport system of escherichia coli K-12. (Gene. , 1998) Curator's comment: Blast 434th, id34%, 2e-59 E.coli_shiA Shikimate transporter Escherichia coli K-12においてシキミ酸の輸送に関与するshiA遺伝子をクローニングしてシークエンス。ShiAはそのアミノ酸配列からMFS superfamilyに属する。shiA破壊株ではシキミ酸の輸送ができなくなった。シキミ酸を芳香環の供与体として添加したときに生育できるaroE strainでshiAを高発現させると、dehydroshikimate (DHS)が蓄積し、シキミ酸の輸送が阻害された(シキミ酸の前駆体であるDHSによってシキミ酸輸送が調節されている)。E. coliではshiAの発現は、芳香族アミノ酸の生合成と輸送に関与する遺伝子群の発現を調節するTyrAでは制御されていないようだった。
- schA4 (Sch475_00040, AJ628018 6883-6218, -): putative TetR family transcriptional regulator. 4.1 transcriptional regulator
  PMID 17085966: Angucyclines Sch 47554 and Sch 47555 from Streptomyces sp. SCC-2136: cloning, sequencing, and characterization. (Mol Cells. , 2006) Curator's comment: angucyclines Sch 47554 and Sch 47555の生合成に関連したentire gene clusterの クローニング、シークエンス、配列解析からの特徴づけ。 SchA4(221aa): TetR-family transcriptional regulator Family/Domain FD IPR001647 Curator's comment: [IPR001647] DNA-binding HTH domain, TetR-type (Domain) function; DNA binding
- schA5 (Sch475_00050, AJ628018 7072-7965, +): putative quinate/shikimate dehydrogenase putative NAD(+)-dependent quinate dehydrogenase. 5.1 general function; EC 1.1.1.-
  PMID 17085966: Angucyclines Sch 47554 and Sch 47555 from Streptomyces sp. SCC-2136: cloning, sequencing, and characterization. (Mol Cells. , 2006) Curator's comment: angucyclines Sch 47554 and Sch 47555の生合成に関連したentire gene clusterの クローニング、シークエンス、配列解析からの特徴づけ。 SchA5(297aa): Shikimate 5-dehydrogenase 本文にコメントなし。 Related Reference ACC Q9X5C9 PmId Curator's comment: Blast 112th, id50%, 4e-55 Corynebacterium glutamicum_aroE Quinate/shikimate dehydrogenase(EC 1.1.1.24/1.1.1.-) synonym: NAD(+)-dependent quinate dehydrogenase 3つの異なる機能的クラスの細菌shikimate/quinate DHがこれまでに同定されている。 AroE --基質:shikimate、補酵素:NADP+ SDH-L --AroEと同じ。反応がAroEより遅い。 YdiB --基質:shikimate/quinate、補酵素:NAD+/NADP+ これら3つのsubclassは類似した3次元折りたたみを持ち、それゆえすべてが同じ構造クラスのタンパクに属する。 この論文で解析されているCorynebacterium glutamicumの酵素は、 基質:quinate >> shikimate 補酵素:NAD+ タンパクの3次元構造は上記3つのsubclassのメンバーに似ているので、shikimate/quinate DH familyの新しい機能的classに属する。 さらに結晶構造解析をして特異性の違いの理由を推測している。
- schA6 (Sch475_00060, AJ628018 8041-9921, +): hypothetical protein. 5.4 hypothetical protein
  PMID 17085966: Angucyclines Sch 47554 and Sch 47555 from Streptomyces sp. SCC-2136: cloning, sequencing, and characterization. (Mol Cells. , 2006) Curator's comment: angucyclines Sch 47554 and Sch 47555の生合成に関連したentire gene clusterの クローニング、シークエンス、配列解析からの特徴づけ。 SchA6(626aa): 4-hydroxyphenyl pyruvate dioxygenase 本文にコメントなし。
- schA7 (Sch475_00070, AJ628018 10223-11704, +): putative amino acid transporter. 4.3 transport
  PMID 17085966: Angucyclines Sch 47554 and Sch 47555 from Streptomyces sp. SCC-2136: cloning, sequencing, and characterization. (Mol Cells. , 2006) Curator's comment: angucyclines Sch 47554 and Sch 47555の生合成に関連したentire gene clusterの クローニング、シークエンス、配列解析からの特徴づけ。 SchA7(493aa): Amino acid transporter transmembrane protein Family/Domain FD IPR002293 Curator's comment: [IPR002293] Amino acid/polyamine transporter I (Family) function; amino acid transmembrane transporter activity
- schA8 (Sch475_00080, AJ628018 11716-12678, +): hypothetical protein. 5.4 hypothetical protein
  note: chA8
  PMID 17085966: Angucyclines Sch 47554 and Sch 47555 from Streptomyces sp. SCC-2136: cloning, sequencing, and characterization. (Mol Cells. , 2006) Curator's comment: angucyclines Sch 47554 and Sch 47555の生合成に関連したentire gene clusterの クローニング、シークエンス、配列解析からの特徴づけ。 SchA8(320aa): Hypothetical protein 本文コメントなし。
- schA9 (Sch475_00090, AJ628018 13670-13077, -): histidine phosphatase family protein. 5.2 function unknown
  PMID 17085966: Angucyclines Sch 47554 and Sch 47555 from Streptomyces sp. SCC-2136: cloning, sequencing, and characterization. (Mol Cells. , 2006) Curator's comment: angucyclines Sch 47554 and Sch 47555の生合成に関連したentire gene clusterの クローニング、シークエンス、配列解析からの特徴づけ。 SchA9(197aa): Phosphate mutase 本文コメントなし。 Family/Domain FD IPR013078 Curator's comment: [IPR013078] Histidine phosphatase superfamily, clade-1 (Domain)
- schA10 (Sch475_00100, AJ628018 14561-13683, -): putative NAD-dependent 6-phosphogluconate dehydrogenase. PPP; 5.1 general function; EC 1.1.1.-
  PMID 17085966: Angucyclines Sch 47554 and Sch 47555 from Streptomyces sp. SCC-2136: cloning, sequencing, and characterization. (Mol Cells. , 2006) Curator's comment: angucyclines Sch 47554 and Sch 47555の生合成に関連したentire gene clusterの クローニング、シークエンス、配列解析からの特徴づけ。 SchA10(292aa): 6-phosphogluconate dehydrogenase 本文コメントなし。 Related Reference ACC Q9L9P8 PmId Curator's comment: Blast 185th, id47%, 1e-69 Methylobacillus flagellatum_gndA NAD-linked 6-phosphogluconate dehydrogenase メチル必須なM.flagellatus KTの6PGDHにはふたつのアイソザイムがある。 ?NAD-specific ?NADP-specific gndAをE.coliに発現させて、NAD、NADP存在下で6PGDH活性を測定。NADとで高い活性あり。NADPとは低く、コントロールと変わらない。 よってgndAはNAD-specificな酵素の遺伝子である。
- schA11 pgi (Sch475_00110, AJ628018 16247-14577, -): putative glucose-6-phosphate isomerase putative phosphoglucose isomerase putative phosphohexose isomerase. PPP; 5.1 general function; EC 5.3.1.9
  PMID 17085966: Angucyclines Sch 47554 and Sch 47555 from Streptomyces sp. SCC-2136: cloning, sequencing, and characterization. (Mol Cells. , 2006) Curator's comment: angucyclines Sch 47554 and Sch 47555の生合成に関連したentire gene clusterの クローニング、シークエンス、配列解析からの特徴づけ。 SchA11(467aa): Glucose-6-phosphate isomerase 本文コメントなし。 Related Reference ACC P96803 PmId PMID 9098072: ( , ) Curator's comment: Blast 73rd, id59%, 1e-172 Mycobacterium smegmatis_pgi Glucose-6-phosphate isomerase(EC 5.3.1.9) glucose要求株を分離して解析したところpgi geneのdeletionがありPgi activityも非常に抑制されているが、プラスミドによるpgi geneの導入で補完される。 ACC P0A6T1 PmId Curator's comment: Blast 315th, id51%, 1e-154 E.coli_pgi Glucose-6-phosphate isomerase(EC 5.3.1.9) E.coli K-12 MG1655strainで実験している。 Escherichia coli strain Pgi-UdhA, a mutant of the strain MG1655は、pgi gene and the udhA geneの不全のためグルコースで生育不可能。古細菌または微生物のpgi, cpgi or pgi/pmiをプラスミド導入すると、生育回復。
- schA12 opcA (Sch475_00120, AJ628018 17175-16240, -): OpcA family protein. PPP; 5.2 function unknown
  note: schA12
  PMID 17085966: Angucyclines Sch 47554 and Sch 47555 from Streptomyces sp. SCC-2136: cloning, sequencing, and characterization. (Mol Cells. , 2006) Curator's comment: angucyclines Sch 47554 and Sch 47555の生合成に関連したentire gene clusterの クローニング、シークエンス、配列解析からの特徴づけ。 SchA12(311aa): Hypothetical protein 本文コメントなし。 Related Reference ACC Q8NQ62 PmId Curator's comment: Blast 112th, id38%, 9e-49 Corynebacterium glutamicum_opcA Putative Glucose-6-phosphate dehydrogenase assembly protein OpcA G6PDHを精製、濃縮し、SDS-gelで分離すると60kDaと30kDaの2バンドをもたらした。 これら得られたタンパクがZwfとOpcAであることをN末配列で確認。 Native gel electrophoretic separationでは単一バンド。 よって、ZwfとOpcAはG6PDHの安定した複合体を形成する。
- schA13 zwf (Sch475_00130, AJ628018 18848-17172, -): putative glucose-6-phosphate 1-dehydrogenase. PPP; 5.1 general function; EC 1.1.1.49
  PMID 17085966: Angucyclines Sch 47554 and Sch 47555 from Streptomyces sp. SCC-2136: cloning, sequencing, and characterization. (Mol Cells. , 2006) Curator's comment: angucyclines Sch 47554 and Sch 47555の生合成に関連したentire gene clusterの クローニング、シークエンス、配列解析からの特徴づけ。 SchA13(558aa): Glucose-6-phosphate-1-dehydrogenase 本文コメントなし。 Related Reference ACC Q70AQ7 PmId Curator's comment: Blast 27th, id74%, 0.0 Nonomuraea sp. ATCC 39727_zwf Glucose-6-phosphate 1-dehydrogenase ペントースリン酸経路の活性を見るためにG6PDH活性測定。 Nonomuraea zwfを定義、シークエンス。 Nonomuraea Zwf (533 aa)は多くの細菌zwf遺伝子産物に似ていて、E.coli_Zwfにid38%あり。
- schA14 tal (Sch475_00140, AJ628018 20005-18845, -): putative transaldolase. PPP; 5.1 general function; EC 2.2.1.2
  PMID 17085966: Angucyclines Sch 47554 and Sch 47555 from Streptomyces sp. SCC-2136: cloning, sequencing, and characterization. (Mol Cells. , 2006) Curator's comment: angucyclines Sch 47554 and Sch 47555の生合成に関連したentire gene clusterの クローニング、シークエンス、配列解析からの特徴づけ。 SchA14(386aa): Transaldolase 本文コメントなし。 Related Reference ACC O04894 PmId PMID 8980493: ( , ) Curator's comment: Blast 204th, id49%, 4e-78 Solanum tuberosum(Potato)_PotTal1 Transaldolase ジャガイモからtransaldolaseをコードするcDNAを分離。 E.coliにこのcDNAを発現させると、transaldolase活性を持つ45kDaのタンパクを産生。 最初の62AAは明らかにplastid transit sequenceである。
- schA15 tkt (Sch475_00150, AJ628018 22100-20025, -): putative transketolase. PPP; 5.1 general function; EC 2.2.1.1
  PMID 17085966: Angucyclines Sch 47554 and Sch 47555 from Streptomyces sp. SCC-2136: cloning, sequencing, and characterization. (Mol Cells. , 2006) Curator's comment: angucyclines Sch 47554 and Sch 47555の生合成に関連したentire gene clusterの クローニング、シークエンス、配列解析からの特徴づけ。 SchA15(691aa): Transketolase 本文コメントなし。 Related Reference ACC P27302 PmId PMID 8396116: ( , ) PMID 7607225: ( , ) Curator's comment: Blast id46% Escherichia coli_tktA(tkt) Transketolase 1(EC 2.2.1.1) tktAとtktBはAAで74%id --- [PMID:8396116](1993) tktをtktAに改名している。 tktA: 主要酵素で、transketolase activityの70-90% tktB: 活性はとても低い。transaldolaseをコードするtalAとのオペロン内にあるかもしれない。 --- [PMID:7607225](1995) tktAにコードされるTransketolase Aの詳細な解析。 酵素活性測定あり。 73000Daのsubunitから成るHomodimerである。 ACC P33570 PmId PMID 8396116: ( , ) Curator's comment: Blast id47% Escherichia coli (strain K12)_tktB Transketolase 2(EC 2.2.1.1) ACC O06811 PmId Curator's comment: Blast id61% Mycobacterium tuberculosis_tkt Transketolase(EC 2.2.1.1) 構造解析およびkinetic解析を行っている。
- schA16 (Sch475_00160, AJ628018 22247-23140, +): putative AraC family transcriptional regulator. 4.1 transcriptional regulator
  PMID 17085966: Angucyclines Sch 47554 and Sch 47555 from Streptomyces sp. SCC-2136: cloning, sequencing, and characterization. (Mol Cells. , 2006) Curator's comment: angucyclines Sch 47554 and Sch 47555の生合成に関連したentire gene clusterの クローニング、シークエンス、配列解析からの特徴づけ。 SchA16(297aa): AraC-family transcriptional regulator 本文にコメントなし。 Family/Domain FD IPR003313, IPR018060 Curator's comment: [IPR003313] Transcription regulator HTH, AraC, arabinose-binding/dimerisation(domain) [IPR018060] Helix-turn-helix, AraC type, DNA binding(domain)
- schA17 (Sch475_00170, AJ628018 24619-23237, -): putative glucan endo-1,3-beta-D-glucosidase putative endo-1,3-beta-glucanase. 5.1 general function; EC 3.2.1.39
  PMID 17085966: Angucyclines Sch 47554 and Sch 47555 from Streptomyces sp. SCC-2136: cloning, sequencing, and characterization. (Mol Cells. , 2006) Curator's comment: angucyclines Sch 47554 and Sch 47555の生合成に関連したentire gene clusterの クローニング、シークエンス、配列解析からの特徴づけ。 SchA17(460aa): Endo-1,3-beta-glucanase 本文コメントなし。 Related Reference ACC Q9L816 PmId Curator's comment: Blast 6th, id77%, 1e-167 Streptomyces sioyaensis Endo-1,3-beta-glucanase activity plate assayに基づき、1,3-beta-glucanaseをコードする遺伝子を分離して配列解析。 N末はglycosyl hydrolase domain C末はcarbohydrate-binding module(CBM) 全長とCBMなしのタンパクをE.coliで発現、精製、活性確認。 glycosyl hydrolase domainは1,3-beta linkageを持ったglucansの加水分解を優先的に触媒する。 soluble 1,3-beta-glucanに対する活性は、全長とglycosyl hydrolase domainで似ている。 全長だとinsoluble 1,3-beta-glucansでの活性が強いので、CBMが不溶性基質に対するS. sioyaensis 1,3-beta-glucanase活性を拡大すると示唆される。
- schA18 (Sch475_00180, AJ628018 26100-25015, -): putative 2-oxoglutarate ferredoxin oxidoreductase beta subunit. 5.1 general function; EC 1.2.7.3
  PMID 17085966: Angucyclines Sch 47554 and Sch 47555 from Streptomyces sp. SCC-2136: cloning, sequencing, and characterization. (Mol Cells. , 2006) Curator's comment: angucyclines Sch 47554 and Sch 47555の生合成に関連したentire gene clusterの クローニング、シークエンス、配列解析からの特徴づけ。 SchA18(335aa): Oxidoreductase 本文コメントなし。 Related Reference ACC Q9AJL9 PmId PMID 11401501: The genes for anabolic 2-oxoglutarate: ferredoxin oxidoreductase from Hydrogenobacter thermophilus TK-6. (Biochem Biophys Res Commun. , 2001) PMID 16978355: Role of two 2-oxoglutarate:ferredoxin oxidoreductases in Hydrogenobacter thermophilus under aerobic and anaerobic conditions. (FEMS Microbiol Lett. , 2006) Curator's comment: Blast 176th, id49%, 2e-51 Hydrogenobacter thermophilus_korB 2-oxoglutarate ferredoxin oxidoreductase beta subunit Hydrogenobacter thermophilusにおいて、2-Oxoglutarate: ferredoxin oxidoreductase (OGOR)の遺伝子korABのクローニングを行い、大腸菌で発現させて活性を確認しており、高い2-oxoglutarate に対する基質特異性を示すことが述べられている。 また、Korは嫌気条件下の生育に必須であることを示している。
- schA19 (Sch475_00190, AJ628018 28009-26093, -): putative 2-oxoglutarate ferredoxin oxidoreductase alpha subunit. 5.1 general function; EC 1.2.7.3
  PMID 17085966: Angucyclines Sch 47554 and Sch 47555 from Streptomyces sp. SCC-2136: cloning, sequencing, and characterization. (Mol Cells. , 2006) Curator's comment: angucyclines Sch 47554 and Sch 47555の生合成に関連したentire gene clusterの クローニング、シークエンス、配列解析からの特徴づけ。 SchA19(596aa): Oxidoreductase, alpha subunit 本文コメントなし。 Related Reference ACC Q9AJM0 PmId PMID 11401501: The genes for anabolic 2-oxoglutarate: ferredoxin oxidoreductase from Hydrogenobacter thermophilus TK-6. (Biochem Biophys Res Commun. , 2001) PMID 16978355: Role of two 2-oxoglutarate:ferredoxin oxidoreductases in Hydrogenobacter thermophilus under aerobic and anaerobic conditions. (FEMS Microbiol Lett. , 2006) Curator's comment: Blast 187th, id28%, 3e-54 Hydrogenobacter thermophilus_korA 2-oxoglutarate ferredoxin oxidoreductase alpha subunit Hydrogenobacter thermophilusにおいて、2-Oxoglutarate: ferredoxin oxidoreductase (OGOR)の遺伝子korABのクローニングを行い、大腸菌で発現させて活性を確認しており、2-oxoglutarateに対する高い基質特異性を示すことが述べられている。 また、Korは嫌気条件下の生育に必須であることを示している。
- schP1 (Sch475_00200, AJ628018 29818-28019, -): putative acyl-CoA carboxylase alpha subunit. 2.1 modification addition of extender units; EC 6.4.1.-
  PMID 17085966: Angucyclines Sch 47554 and Sch 47555 from Streptomyces sp. SCC-2136: cloning, sequencing, and characterization. (Mol Cells. , 2006) Curator's comment: angucyclines Sch 47554 and Sch 47555の生合成に関連したentire gene clusterの クローニング、シークエンス、配列解析からの特徴づけ。 SchP1(617aa): Acyl-CoA carboxylase PKS伸長units malonyl-CoA産生の最初のstepで、acetyl-CoAのcarboxylationを触媒すると提唱されている。 Related Reference ACC Q9X4K6 PmId PMID 10589718: Genetic and biochemical characterization of the alpha and beta components of a propionyl-CoA carboxylase complex of Streptomyces coelicolor A3(2). (Microbiology. , 1999) Curator's comment: Blast 5th, id90%, 0.0 Streptomyces coelicolor_accA2 Putative acyl-CoA carboxylase complex A subunit accA1, accA2のcloning, 配列決定している。 accA1のmutantはacetyl- or propionyl-CoA carboxylate活性にほとんど変化がみられなかったことから、complexesの形成に関与していないことが示唆された。しかしながら、accA1と非常に相同性が高いaccA2の欠損株を作れなったことから、in vivoでAccA1の代わりにAccA2が機能していた可能性も考えられた。 accA1, accA2, pccBをE.coliで発現させた結果、propionyl-CoA carboxylase beta-subunitがPccBであり、alpha-subunitがaccA1またはaccA2であることを確認(accA1+pccB, accA2+pccBどちらでも活性がみられた)。 accA2 mutantが作製できなかった点については、もしかすると他のcarboxyl transferasesにも関与しているかもしれないと考察している。 ACC Q9RGQ6 PmId PMID 10589718: Genetic and biochemical characterization of the alpha and beta components of a propionyl-CoA carboxylase complex of Streptomyces coelicolor A3(2). (Microbiology. , 1999) Curator's comment: Blast 6th, 90%, 0.0 Streptomyces coelicolor_accA1 Putative acyl-CoA carboxylase complex A subunit
- schP2 (Sch475_00210, AJ628018 31604-30033, -): putative acyl-CoA carboxylase beta subunit. 2.1 modification addition of extender units; EC 6.4.1.-
  PMID 17085966: Angucyclines Sch 47554 and Sch 47555 from Streptomyces sp. SCC-2136: cloning, sequencing, and characterization. (Mol Cells. , 2006) Curator's comment: angucyclines Sch 47554 and Sch 47555の生合成に関連したentire gene clusterの クローニング、シークエンス、配列解析からの特徴づけ。 SchP2(523aa): Methyl malonyl Co-A decarboxylase JadN, LanPに似ており、たぶんmalonyl-CoA decarboxylaseをコードする。 Related Reference ACC O86517 PmId PMID 11526020: Role of an essential acyl coenzyme A carboxylase in the primary and secondary metabolism of Streptomyces coelicolor A3(2). (Appl Environ Microbiol. , 2001) PMID 12048195: Kinetic and structural analysis of a new group of Acyl-CoA carboxylases found in Streptomyces coelicolor A3(2). (J Biol Chem. , 2002) Curator's comment: Blast 10th, id86%, 0.0 Streptomyces coelicolor_SCO5535 Putative carboxyl transferase AccB --- [PMID:11526020](2001) 論文で示されているAL031124は、AL939124で置換されている。 このfragmentに含まれるcarboxyl transferaseはこのORFのみ。 周りの並びも論文のfigureに一致するので、論文中のAccBがこのentryに相当すると判断した。 propionyl-CoA carboxylase(PCC)のbeta subunit pccBを使って、accBE genesをクローニング。 異種性発現でacyl-CoA carboxylase (ACCase)活性を確認。 --- [PMID:12048195](2002) S.coelicolor由来の2つのacyl-CoA carboxylasesを精製されたcomponentで再構成。 新しいepsilon subunit(PccE, AccE)があると活性がとても良い。 propionyl-CoA carboxylase(PCC) complex: AccA2 + PccB + PccE acetyl-CoA carboxylase(ACC) complex: AccA2 + AccB + AccE ACCは基質特異性がゆるく、acetyl-, propionyl-, and butyryl-CoAへの特異性定数はほぼ同じ。 PCCはacetyl-CoAを基質として検出できないが、効率的にbutyryl- and propionyl-CoAをcarboxylateし、特にpropionyl-CoAを好んだ。 
- schS1 (Sch475_00220, AJ628018 33364-32312, -): putative NDP-hexose C-3 ketoreductase. L-aculose amicetose; 2.3 modification addition of sugar moiety
  PMID 17085966: Angucyclines Sch 47554 and Sch 47555 from Streptomyces sp. SCC-2136: cloning, sequencing, and characterization. (Mol Cells. , 2006) Curator's comment: angucyclines Sch 47554 and Sch 47555の生合成に関連したentire gene clusterの クローニング、シークエンス、配列解析からの特徴づけ。 SchS1(340aa): dNDP-hexose 3-ketoreductase Gra-ORF26(3-ketoreductase)に似ている。 C-2 deoxygenationに関連し、安定した基質をもたらす。 Related Reference ACC Q9ALN5 NITE Spino_00080 PmId PMID 18345667: In vitro characterization of the enzymes involved in TDP-D-forosamine biosynthesis in the spinosyn pathway of Saccharopolyspora spinosa. (J Am Chem Soc. , 2008) Curator's comment: Blast 13th, id55%, 3e-81 Saccharopolyspora spinosa_spnN Probable NDP-hexose-3-ketoreductase NAD(P)H-dependent dTDP-3,4-diketo-2,6-dideoxy-D-glucose 3-ketoreductase_SpnN dTDP-D-glucose, RfbB(dTDP-D-glucose→dTDP-4-keto-6-deoxy-D-glucose), TylX3(SpnNの1つ前の反応を担うSpnOのhomologue), SpnN, and NADPHをインキュベーションしてできた産物がdTDP-4-keto-2,6-dideoxy-D-glucoseであることをHPLC chromatogram、1H NMR spectrumなどで確認している。NADPHはNADHの2倍速く消費されるので、おそらくNADPH-dependentである。
- schS2 (Sch475_00230, AJ628018 34758-33361, -): putative NDP-hexose 2,3-dehydratase. L-aculose amicetose; 2.3 modification addition of sugar moiety
  PMID 17085966: Angucyclines Sch 47554 and Sch 47555 from Streptomyces sp. SCC-2136: cloning, sequencing, and characterization. (Mol Cells. , 2006) Curator's comment: angucyclines Sch 47554 and Sch 47555の生合成に関連したentire gene clusterの クローニング、シークエンス、配列解析からの特徴づけ。 SchS2(465aa): dNDP-hexose 2,3-dehydratase UrdS, Gra-ORF27に似ている。 2-deoxysugar生合成に関連した2,3-dehydrataseであると提唱されている。 Related Reference ACC Q9ALN6 NITE Spino_00070 PmId PMID 18345667: In vitro characterization of the enzymes involved in TDP-D-forosamine biosynthesis in the spinosyn pathway of Saccharopolyspora spinosa. (J Am Chem Soc. , 2008) Curator's comment: Blast 27th, id51%, 1e-125 Saccharopolyspora spinosa_spnO Probable NDP-hexose-2,3-dehydratase dTDP-4-keto-6-deoxy-D-glucose 2,3-dehydratase_SpnO dTDP-D-glucose, RfbB(dTDP-D-glucose→dTDP-4-keto-6-deoxy-D-glucose), and either NADH or NADPHと一緒にSpnO and SpnNをインキュベートし、NAD(P)Hの消費量をフォローしてtandem reactionを測定。SpnO or SpnNのどちらかを欠いた場合、消費が見られなかった。 dTDP-3,4-diketo-2,6-dideoxy-D-glucoseは不安定で急速にdTDP and maltolに分解してしまうため、SpnOのみの触媒効率は定量できていない。 -- SpnNはdTDP-3,4-diketo-2,6-dideoxy-D-glucose 3-ketoreductaseであることが他で報告されている。
- schS3 (Sch475_00240, AJ628018 37175-35871, -): putative pyridoxamine 5'-monophosphate-dependent NDP-hexose C-3 dehydratase. amicetose; 2.3 modification addition of sugar moiety
  PMID 17085966: Angucyclines Sch 47554 and Sch 47555 from Streptomyces sp. SCC-2136: cloning, sequencing, and characterization. (Mol Cells. , 2006) Curator's comment: angucyclines Sch 47554 and Sch 47555の生合成に関連したentire gene clusterの クローニング、シークエンス、配列解析からの特徴づけ。 SchS3(434aa): NDP-hexose 3-dehydratase UrdQ(dNDP-glucose 3-dehydratase)に似ている。 Related Reference ACC Q9ALN8 NITE Spino_00050 PmId PMID 17076492: Characterization of SpnQ from the spinosyn biosynthetic pathway of Saccharopolyspora spinosa: mechanistic and evolutionary implications for C-3 deoxygenation in deoxysugar biosynthesis. (J Am Chem Soc. , 2006) PMID 18345667: In vitro characterization of the enzymes involved in TDP-D-forosamine biosynthesis in the spinosyn pathway of Saccharopolyspora spinosa. (J Am Chem Soc. , 2008) Curator's comment: Blast 21st, id67%, 1e-158 Saccharopolyspora spinosa_spnQ probable NDP-hexose-3,4-dehydratase -- [PMID: 17076492](2006) SpnQをクローニング、過剰発現、精製して、"ColD-like" conditions と "E1-like" conditionsの両方で触媒活性をテスト。 E3のような特異的reductaseを必要とせず、一般的なferredoxin/ferredoxin reductase またはflavodoxin/flavodoxin reductaseと効率的に働く。 -- [PMID: 18345667](2008) dTDP-D-forosamine形成に関連する5つの酵素SpnO, N, Q, R, and Sの生化学的機能解明。 SpnQのsteady-state kinetic parameters、基質特異性を調査。
- schS4 (Sch475_00250, AJ628018 38173-37175, -): putative NDP-hexose C-4 ketoreductase. amicetose; 2.3 modification addition of sugar moiety
  PMID 17085966: Angucyclines Sch 47554 and Sch 47555 from Streptomyces sp. SCC-2136: cloning, sequencing, and characterization. (Mol Cells. , 2006) Curator's comment: angucyclines Sch 47554 and Sch 47555の生合成に関連したentire gene clusterの クローニング、シークエンス、配列解析からの特徴づけ。 SchS4(319aa): NDP-hexose 4-keto reductase deoxysugar生合成に関与したurd genesと相同性のあるSchS1-S8の中で、SchS4はUrdZ3と相同性あるが他と比べてid低い。 これは立体特異性の違いの証拠かもしれない。 sch cluster内には他にKR候補がなく、D- and L-amicetose形成の際のketoreductionをSchS4が担うかもしれない。 Related Reference ACC O33708 NITE Adria_00200 PmId PMID 9209071: Cloning and characterization of the Streptomyces peucetius dnmZUV genes encoding three enzymes required for biosynthesis of the daunorubicin precursor thymidine diphospho-L-daunosamine. (J Bacteriol. , 1997) PMID 10631513: A two-plasmid system for the glycosylation of polyketide antibiotics: bioconversion of epsilon-rhodomycinone to rhodomycin D. (Chem Biol. , 1999) PMID 9447597: Production of the antitumor drug epirubicin (4'-epidoxorubicin) and its precursor by a genetically engineered strain of Streptomyces peucetius. (Nat Biotechnol. , 1998) Curator's comment: Blast 10th, id41%, 1e-43 Streptomyces peucetius_dnmV Thymidine diphospho-4-keto-2,3,6-trideoxyhexulose reductase [Adria_00200]NDP-hexose C-4 ketoreductase -- [PMID: 9209071](1997) dnmV: 4-keto基の還元 dnmV不活化mutant産物解析と相補による回復から、daunosamine生合成に関与することは確認されている。dTDP-4-ketodeoxyhexulose ketoreductase機能の割り当ては配列解析に基づく。 -- [PMID: 10631513](1999) 異種性ホストにおけるL-daunosamineの生合成と付着のための最少の情報は、dnmLMJVUTS 
- schS5 (Sch475_00260, AJ628018 39152-38166, -): putative dTDP-glucose 4,6-dehydratase. L-amicetose amicetose; 2.3 modification addition of sugar moiety; EC 4.2.1.46
  PMID 17085966: Angucyclines Sch 47554 and Sch 47555 from Streptomyces sp. SCC-2136: cloning, sequencing, and characterization. (Mol Cells. , 2006) Curator's comment: angucyclines Sch 47554 and Sch 47555の生合成に関連したentire gene clusterの クローニング、シークエンス、配列解析からの特徴づけ。 SchS5(328aa): dNDP-glucose 4, 6-dehydratase UrdH(dNDP-glucose-4,6-dehydratase)に最も似ている。 dNDP-4-keto-6-deoxy-D-glucose形成における最初の保存された2stepsのひとつ。 Related Reference ACC Q56173 NITE Grana_00110 PmId PMID 7476861: Identification of Streptomyces violaceoruber Tu22 genes involved in the biosynthesis of granaticin. (Mol Gen Genet. , 1995) PMID 9831526: The granaticin biosynthetic gene cluster of Streptomyces violaceoruber Tu22: sequence analysis and expression in a heterologous host. (Chem Biol. , 1998) Curator's comment: Blast 17th, id67%, 1e-122 Streptomyces violaceoruber_graE(gra-orf17) dTDP-glucose 4,6-dehydratase (EC 4.2.1.46) -- [PMID: 7476861](1995) abstract ORF2はstrEに似ている。 E.coliでORF2を発現させると、dTDP-glucose→dTDP-4-keto-6-deoxy-D-glucoseへの変換を触媒することができた(controlの5倍)。 よって、ORF2はdTDP-glucose dehydrataseをコードする。 -- [PMID: 9831526](1998) gra cluster genesのまとめ。renameあり。 ORF2→ORF17 ORF3→ORF16
- schS6 (Sch475_00270, AJ628018 40216-39149, -): glucose-1-phosphate thymidylyltransferase dTDP-glucose synthase. L-amicetose amicetose; 2.3 modification addition of sugar moiety; EC 2.7.7.24
  PMID 17085966: Angucyclines Sch 47554 and Sch 47555 from Streptomyces sp. SCC-2136: cloning, sequencing, and characterization. (Mol Cells. , 2006) PMID 18051285: Cloning and expression of glucose-1-phosphate thymidylyltransferase gene (schS6) from Streptomyces sp. SCC-2136. (J Microbiol Biotechnol. , 2007) Curator's comment: [PMID: 17085966](2006) angucyclines Sch 47554 and Sch 47555の生合成に関連したentire gene clusterの クローニング、シークエンス、配列解析からの特徴づけ。 SchS6(355aa): dNDP-glucose synthase -- [PMID: 18051285](2007) schS6をE.coliで発現、精製、酵素活性測定。 glucose-1-phosphate thymidylyltransferase活性を示す。 dTTP + alpha-D-glucose-1-phosphate → dTDP-D-glucose + pyrophosphate
- schS7 (Sch475_00280, AJ628018 41437-40301, -): putative C-glycosyltransferase. D-amicetose; 2.3 modification addition of sugar moiety
  PMID 17085966: Angucyclines Sch 47554 and Sch 47555 from Streptomyces sp. SCC-2136: cloning, sequencing, and characterization. (Mol Cells. , 2006) Curator's comment: angucyclines Sch 47554 and Sch 47555の生合成に関連したentire gene clusterの クローニング、シークエンス、配列解析からの特徴づけ。 SchS7(378aa): C-glycosyltransferase urdamycin A生合成において、C-C結合を介してD-olivoseをC-9に付着させるGTase UrdGT2に似ているので、SchS7はSch 47554/47555生合成において、C-9でのD-amicetose transferを担うと提唱している。 Related Reference ACC Q9RPA7 NITE Urd_00200 PmId PMID 10658661: Two new tailoring enzymes, a glycosyltransferase and an oxygenase, involved in biosynthesis of the angucycline antibiotic urdamycin A in Streptomyces fradiae Tu2717. (Microbiology. , 2000) PMID 12696864: The C-Glycosyltransferase UrdGT2 is unselective toward d- and l-configured nucleotide-bound rhodinoses. (J Am Chem Soc. , 2003) PMID 17640665: Structure and action of the C-C bond-forming glycosyltransferase UrdGT2 involved in the biosynthesis of the antibiotic urdamycin. (J Mol Biol. , 2007) Curator's comment: Blast 2nd, id73%, 1e-152 Streptomyces fradiae_urdGT2 Glycosyl transferase [Urd_00200]C-glycosyltransferase --- [PMID: 10658661](2000) urdGT2が削除されたmutantは、urdamycin Aの代わりに、C-C結合されたdeoxysugar部分を欠いたtetracyclic angucyclinonesであるurdamycin I, urdamycin J and urdamycin Kを産生した。 したがって、UrdGT2はNDP-D-olivoseのC-glycosyltransferを触媒する。 --- [PMID: 12696864](2003) abstract UrdGT2は、D-rhodinoseもL-rhodinoseもC-グリコシド結合を介してurdamycin polyketide骨格に付着させることができる。これらのC-glycosidesは引き続くglycosylation stepのためのacceptorと